Complex: AMPA receptor complex (anti-GluA1-b)
Organism: Rattus norvegicus
Source: CORUM 5.0

Subunits:
- Cacng2
- Cacng3
- Cacng4
- Cacng7
- Cacng8
- Cnih2
- Cnih3
- Cpt1c
- Frrs1l
- Gria1
- Gria2
- Gria3
- Gria4
- Gsg1l
- Lrrtm4
- Nrn1
- Olfm1
- Olfm2
- Olfm3
- Prrt1
- Prrt2
- Shisa9
- Vwc2
- Vwc2l